A logical model (Homo sapiens)


Species
- erk
- ikk
- gsk3
- nfkb
- ask1
- ras
- egf
- egfr
- traf2
- ikb
- map3k1
- tnfr
- ap1
- mek
- mkk4
- ex
- tnfa
- raf1
- map3k7
- mkk7
- cjun
- sos
- jnk
- pi3k
- p38
- akt
- ph
- nik

Logical rules
- ikk: level 1 if nik >= 1; otherwise 0
   inputs: nik (activates)
- p38: level 1 if mkk4 >= 1; otherwise 0
   inputs: mkk4 (activates)
- mkk7: level 1 if ask1 >= 1 or map3k1 >= 1; otherwise 0
   inputs: ask1 (activates), map3k1 (activates)
- mkk4: level 1 if map3k7 >= 1 and map3k1 >= 1; otherwise 0
   inputs: map3k7 (activates), map3k1 (activates)
- nik: level 1 if map3k7 >= 1; otherwise 0
   inputs: map3k7 (activates)
- jnk: level 1 if mkk7 >= 1; otherwise 0
   inputs: mkk7 (activates)
- traf2: level 1 if tnfr >= 1; otherwise 0
   inputs: tnfr (activates)
- pi3k: level 1 if egfr >= 1; otherwise 0
   inputs: egfr (activates)
- ikb: level 1 if ex >= 1 or ikk < 1; otherwise 0
   inputs: ikk (inhibits), ex (activates)
- erk: level 1 if mek >= 1; otherwise 0
   inputs: mek (activates)
- map3k1: level 1 if ras >= 1; otherwise 0
   inputs: ras (activates)
- raf1: level 1 if ras >= 1; otherwise 0
   inputs: ras (activates)
- tnfr: level 1 if tnfa >= 1; otherwise 0
   inputs: tnfa (activates)
- map3k7: level 1 if traf2 >= 1; otherwise 0
   inputs: traf2 (activates)
- ask1: level 1 if traf2 >= 1; otherwise 0
   inputs: traf2 (activates)
- gsk3: level 1 if akt < 1; otherwise 0
   inputs: akt (inhibits)
- akt: level 1 if pi3k >= 1; otherwise 0
   inputs: pi3k (activates)
- egfr: level 1 if egf >= 1; otherwise 0
   inputs: egf (activates)
- nfkb: level 1 if ikb < 1; otherwise 0
   inputs: ikb (inhibits)
- ex: level 1 if nfkb >= 1; otherwise 0
   inputs: nfkb (activates)
- ap1: level 1 if cjun >= 1; otherwise 0
   inputs: cjun (activates)
- cjun: level 1 if jnk >= 1; otherwise 0
   inputs: jnk (activates)
- ph: level 1 if ph >= 1 or erk >= 1; otherwise 0
   inputs: erk (activates), ph (activates)
- mek: level 1 if raf1 >= 1; otherwise 0
   inputs: raf1 (activates)
- ras: level 1 if sos >= 1; otherwise 0
   inputs: sos (activates)
- sos: level 1 if egfr >= 1 and ph < 1; otherwise 0
   inputs: egfr (activates), ph (inhibits)

This is Chaouiya2013 - EGF and TNFalpha mediated signalling pathway (SBML model, repository sybila/biodivine-boolean-models).

Organism: Homo sapiens
Publication: PMID 24321545
Annotated as: GO:0007173, GO:0033209

Chaouiya2013 - EGF and TNFalpha mediated signalling pathway
This model is described in the article:
SBML qualitative models: a model representation format and infrastructure to foster interactions between qualitative modelling formalisms and tools.
Chaouiya C, Bérenguier D, Keating SM, Naldi A, van Iersel MP, Rodriguez N, Dräger A, Büchel F, Cokelaer T, Kowal B, Wicks B, Gonçalves E, Dorier J, Page M, Monteiro PT, von Kamp A, Xenarios I, de Jong H, Hucka M, Klamt S, Thieffry D, Le Novère N, Saez-Rodriguez J, Helikar T.
BMC Syst Biol 2013; 7: 135
Abstract:
BACKGROUND: Qualitative frameworks, especially those based on the logical discrete formalism, are increasingly used to model regulatory and signalling networks. A major advantage of these frameworks is that they do not require precise quantitative data, and that they are well-suited for studies of large networks. While numerous groups have developed specific computational tools that provide original methods to analyse qualitative models, a standard format to exchange qualitative models has been missing. RESULTS: We present the Systems Biology Markup Language (SBML) Qualitative Models Package ("qual"), an extension of the SBML Level 3 standard designed for computer representation of qualitative models of biological networks. We demonstrate the interoperability of models via SBML qual through the analysis of a specific signalling network by three independent software tools. Furthermore, the collective effort to define the SBML qual format paved the way for the development of LogicalModel, an open-source model library, which will facilitate the adoption of the format as well as the collaborative development of algorithms to analyse qualitative models. CONCLUSIONS: SBML qual allows the exchange of qualitative models among a number of complementary software tools. SBML qual has the potential to promote collaborative work on the development of novel computational approaches, as well as on the specification and the analysis of comprehensive qualitative models of regulatory and signalling networks.